OptFlux repository model iMA789: Reactions with no subsystem (part 2 of 3)
Organism: an organism that the file does not name
744 reactions.

- ALA + AKG <=> PYR + GLT in the cytosol. aminotransferase AlaT, no gene assigned.
- 2 GLT + NAD => GLN + AKG + NADH + H H1 in the cytosol. glutamate synthase (NADPH), no gene assigned.
- HPYRP + GLT <=> SER3P + AKG in the cytosol. Phosphoserine aminotransferase, no gene assigned.
- TYR + AKG <=> GLT + PHPPYR in the cytosol. Tyrosine aminotransferase, no gene assigned.
- IACETOLP + GLT => HISTIDINOLP + AKG in the cytosol. Histidinol-phosphate aminotransferase, no gene assigned.
- PHE + AKG <=> PHPYR + GLT in the cytosol. aspartate transaminase, no gene assigned.
- GLT + ATP => GLU5P + ADP in the cytosol. Glutamate 5-kinase, no gene assigned.
- GLU5P + NADPH + H H1 => GGSALD + PI + NADP in the cytosol. Glutamate-5-semialdehyde dehydrogenase, no gene assigned.
- GGSALD => P5C + H2O in the cytosol. spontaneous, no gene assigned.
- P5C + NADPH + NADH => PRO + NADP + NAD in the cytosol. pyrroline-5-carboxylate reductase, no gene assigned.
- PRO + ATP => oPROCT + PI + ADP in the cytosol. peptide synthase, no gene assigned.
- oPROCT => oPYRROLECT in the cytosol. acyl-CoA dehydrogenase, no gene assigned.
- oPYRROLECT => xksPYRROLECT in the cytosol. polyketide synthase RedX, no gene assigned.
- xksPYRROLECT => nACPPKT + CO2 in the cytosol. 8-amino-7-oxononanoate synthase, no gene assigned.
- nACPPKT + SER => HBM + CO2 in the cytosol. 8-amino-7-oxononanoate synthase, no gene assigned.
- P5C + NAD + 2 H2O => NADH + GLT + H H1 in the cytosol. 1-pyrroline-5-carboxylate dehydrogenase, no gene assigned.
- HYDROXYAKG + GLT <=> L4HG + AKG in the cytosol. Aspartate aminotransferase, no gene assigned.
- ORN + AKG => GLT + GGSALD in the cytosol. Ornithine--oxo-acid aminotransferase, no gene assigned.
- GGSALD + NAD + H2O => NADH + GLT + H H1 in the cytosol. 1-pyrroline-5-carboxylate dehydrogenase, no gene assigned.
- GLT => CO2 + GABA in the cytosol. Glutamate decarboxylase, no gene assigned.
- AKG + GABA => GLT + SUCCALD in the cytosol. 4-aminobutyrate aminotransferase, no gene assigned.
- ASPSALD + GLT => LIBUTANOATE + AKG in the cytosol. Diaminobutyrate--pyruvate aminotransferase, no gene assigned.
- CADA + AKG => PIPER + GLT + H2O in the cytosol. cadaverine aminotransferase, no gene assigned.
- GLT <=> GLU in the cytosol. Glutamate racemase, no gene assigned.
- 1.007 UDPNAM [cytosol] + 1.197 UDPNAG [cytosol] + 1.9 ALAALA [cytosol] + 0.95 ALA [cytosol] + 1.14 MDAPIM [cytosol] + 1.014 GLU [cytosol] + 0.973 GLY [cytosol] + 5.026 ATP [cytosol] => PEPTIDOGLYCAN [cytosol] + 0.95 DALA [extra_organism] + 1.197 UDP [cytosol] + 1.007 UMP [cytosol] + 5.026 ADP [cytosol] + 5.026 PI [cytosol]. peptidoglycan synthesis (lumped reaction), no gene assigned.
- UDPACMURALA + GLT + ATP => UDPAAGLU + PI + ADP in the cytosol. UDP-N-acetylmuramoylalanine--D-glutamate ligase, no gene assigned.
- UDPAAGLU + MDAPIM + ATP => UDPAAGMDHDIOATE + PI + ADP + H H1 in the cytosol. UDP-N-acetylmuramoylalanyl-D-glutamate--2,6-diaminopimelate ligase, no gene assigned.
- NADH + E4HG + H H1 => L4HGSA + NAD + H2O in the cytosol. 1-pyrroline-5-carboxylate dehydrogenase, no gene assigned.
- SPERMINE + MTADENOSINE + H H1 => SPERMIDINE + SAMETA in the cytosol. Spermidine synthase, no gene assigned.
- ALA + NAD + H2O <=> PYR + NH3 + NADH + H H1 in the cytosol. alanine dehydrogenase, no gene assigned.
- RH3BUT + NAD <=> KBUT + NADH + H H1 in the cytosol. 3-hydroxybutyrate dehydrogenase, no gene assigned.
- AACETONE + NADH + H H1 => APROPANOL + NAD in the cytosol. (R)-aminopropanol dehydrogenase, no gene assigned.
- ACOBYRATE + APROPANOL => ACOBINAMIDE in the cytosol. adenosylcobinamide-phosphate synthase CobD, no gene assigned.
- ACOBINAMIDE + ATP => ACOBINAMIDEP + ADP in the cytosol. adenosylcobinamide kinase, no gene assigned.
- ACOBINAMIDEP + GTP => ACOBINAMIDEGDP + PPI in the cytosol. Adenosylcobinamide-phosphate guanylyltransferase, no gene assigned.
- NADPH + BASPARTYLP + H H1 <=> NADP + PI + ASPSALD in the cytosol. Aspartate-semialdehyde dehydrogenase, no gene assigned.
- PYR + ASPSALD => 2 H2O + DDCOL in the cytosol. dihydrodipicolinate synthase, no gene assigned.
- ASPSALD + ALA => PYR + LIBUTANOATE in the cytosol. Diaminobutyrate--pyruvate aminotransferase, no gene assigned.
- LIBUTANOATE + ACOA => NADBUT + COA in the cytosol. acetyltransferase, no gene assigned.
- NADBUT => ECTOINE + H2O in the cytosol. L-ectoine synthase, no gene assigned.
- PYR + ATP + H2O => PI + PEP + AMP in the cytosol. Pyruvate,water dikinase, no gene assigned.
- 2PG <=> PEP + H2O in the cytosol. Phosphopyruvate hydratase, no gene assigned.
- PEP + ADP => PYR + ATP in the cytosol. Pyruvate kinase, no gene assigned.
- PI + PYR + ATP => PPI + PEP + AMP in the cytosol. Pyruvate,phosphate dikinase, no gene assigned.
- PEP + CO2 + H2O => PI + OXACET in the cytosol. Phosphoenolpyruvate carboxylase, no gene assigned.
- OXACET + ATP => CO2 + PEP + ADP in the cytosol. Phosphoenolpyruvate carboxykinase (ATP), no gene assigned.
- CO2 + PEP + GDP => OXACET + GTP in the cytosol. Phosphoenolpyruvate carboxykinase (GTP), no gene assigned.
- OXACET + ACOA + H2O => CIT + COA in the cytosol. Citrate (si)-synthase, no gene assigned.
- CIT => AC + OXACET in the cytosol. Citrate lyase, no gene assigned.
- ACETYLEP + ADP <=> AC + ATP in the cytosol. Acetate kinase, no gene assigned.
- PI + AC => ACETYLEP + H2O in the cytosol. Acylphosphatase, no gene assigned.
- PI + ACOA <=> ACETYLEP + COA in the cytosol. Phosphate acetyltransferase, no gene assigned.
- CIT <=> THISOCIT in the cytosol. Citrate lyase, no gene assigned.
- CACONITATE + H2O <=> THISOCIT in the cytosol. Aconitate hydratase 3, no gene assigned.
- THISOCIT => GLYOX + SUCC in the cytosol. Isocitrate lyase, no gene assigned.
- 2 GLYOX => CO2 + TARTALD in the cytosol. Tartronate-semialdehyde synthase, no gene assigned.
- HYDROXYPYRUVATE <=> TARTALD in the cytosol. hydroxypyruvate isomerase, no gene assigned.
- NADPH + TARTALD + H H1 => NADP + DGLYCERATE in the cytosol. 2-hydroxy-3-oxopropionate reductase, no gene assigned.
- DGLYCERATE + ATP => G3P + ADP in the cytosol. Glycerate kinase, no gene assigned.
- G3P <=> 2PG in the cytosol. Phosphoglycerate mutase, no gene assigned.
- G3P + NAD => HPYRP + NADH + H H1 in the cytosol. Phosphoglycerate dehydrogenase, no gene assigned.
- NADPH + ASPSALD + H H1 <=> NADP + HOMOSER in the cytosol. Homoserine dehydrogenase, no gene assigned.
- HOMOSER + ATP => OPHSER + ADP in the cytosol. Homoserine kinase, no gene assigned.
- OPHSER + H2O => PI + THR in the cytosol. Threonine synthase, no gene assigned.
- THR => OXOBUTANOATE + NH3 in the cytosol. Threonine dehydratase, no gene assigned.
- PYR + OXOBUTANOATE => AHBUT + CO2 in the cytosol. Acetolactate synthase, no gene assigned.
- OXOBUTANOATE + PI + O2 => PROPIONYLP + CO2 + H2O in the cytosol. phosphate acetyltransferase, no gene assigned.
- PROPIONYLP + ADP <=> ATP + PROPANOATE in the cytosol. acetate kinase, no gene assigned.
- ATP + PROPANOATE => PPI + PADNLT in the cytosol. acetyl-CoA synthetase, no gene assigned.
- PADNLT + COA => AMP + PROPIONYLCOA in the cytosol. acetyl-CoA synthetase, no gene assigned.
- PROPIONYLCOA + ATP + HCO3 => SMMCOA + PI + ADP in the cytosol. Propionyl-CoA carboxylase, no gene assigned.
- SMMCOA <=> MMCOA in the cytosol. methylmalonyl-CoA epimerase, no gene assigned.
- MMCOA => SUCCOA in the cytosol. Methylmalonyl-CoA mutase, no gene assigned.
- HOMOSER + SUCCOA => OSUCHSER + COA in the cytosol. homoserine O-succinyltransferase, no gene assigned.
- CYS + OSUCHSER => CYSTATHIONINE + SUCC in the cytosol. cystathionine gamma-synthase, no gene assigned.
- CYSTATHIONINE + H2O => NH3 + PYR + HOMOCYC in the cytosol. Cystathionine beta-lyase, no gene assigned.
- HOMOCYC + MTHF => MET + THF in the cytosol. 5-methyltetrahydrofolate--homocysteine S-methyltransferase, no gene assigned.
- S S1 + DETHIOBIOTIN + 2 SAMET <=> BIOTIN + 2 CH33ADO + 2 MET in the cytosol. biotin synthase, no gene assigned.
- ATP + BIOTIN => PPI + B5AMP in the cytosol. biotin-[acetyl-CoA carboxylase] synthetase, no gene assigned.
- B5AMP + ACARB => AMP + BCCP in the cytosol. biotin-[acetyl-CoA carboxylase] synthetase, no gene assigned.
- SER + THF => METHTHF + GLY + H2O in the cytosol. Glycine hydroxymethyltransferase, no gene assigned.
- BRIBAMINP + ATP + GLY <=> ADP + PI + PRGLYCINEAMIDE in the cytosol. Phosphoribosylamine--glycine ligase, no gene assigned.
- F10THF + PRGLYCINEAMIDE <=> THF + RFGLYCINEAMIDEP in the cytosol. Phosphoribosylglycinamide formyltransferase, no gene assigned.
- ATP + RFGLYCINEAMIDEP + GLN + H2O => ADP + PI + PRFGLYCINEAMIDE + GLT in the cytosol. phosphoribosylformylglycinamidine synthetase, no gene assigned.
- GLT + DIHTDROPTEROATE + ATP => DHFOL + PI + ADP in the cytosol. dihydrofolate synthetase, no gene assigned.
- NADPH + DHFOL + H H1 <=> NADP + THF in the cytosol. Dihydrofolate reductase, no gene assigned.
- AMDLGCVH + THF => DDLGCVH + METHTHF + NH3 in the cytosol. Aminomethyltransferase, no gene assigned.
- DDLGCVH + NAD => NADH + PLIPOYLLYSINE + H H1 in the cytosol. Dihydrolipoamide dehydrogenase, no gene assigned.
- NADPH + UDPACCVGLUCOS + H H1 => NADP + UDPNAM in the cytosol. UDP-N-acetylmuramate dehydrogenase, no gene assigned.
- ALA + UDPNAM + ATP => UDPACMURALA + PI + ADP in the cytosol. UDP-N-acetylmuramate--alanine ligase, no gene assigned.
- UBIQON + NADH + H H1 => UBIQOL + NAD in the cytosol. NADH dehydrogenase (ubiquinone), no gene assigned.
- OXTHIOREDOXIN + NADPH + H H1 => RThioredoxin + NADP in the cytosol. thioredoxin reductase (NADPH), no gene assigned.
- RThioredoxin + UDP => OXTHIOREDOXIN + DUDP + H2O in the cytosol. ribonucleoside-diphosphate reductase, no gene assigned.
- DUDP + ATP <=> DUTP + ADP in the cytosol. Nucleoside-diphosphate kinase, no gene assigned.
- RThioredoxin + ADP => OXTHIOREDOXIN + DADP + H2O in the cytosol. ribonucleoside-diphosphate reductase, no gene assigned.
- DAMP + ATP <=> DADP + ADP in the cytosol. Adenylate kinase, no gene assigned.
- DADP + ATP <=> DATP + ADP in the cytosol. nucleoside-diphosphate kinase, no gene assigned.
- RThioredoxin + GDP => OXTHIOREDOXIN + DGDP + H2O in the cytosol. ribonucleoside-diphosphate reductase, no gene assigned.
- DGMP + ATP <=> DGDP + ADP in the cytosol. Guanylate kinase, no gene assigned.
- DGDP + ATP <=> DGTP + ADP in the cytosol. nucleoside-diphosphate kinase, no gene assigned.
- DGTP + H2O => PPI + DGMP in the cytosol. ucleoside triphosphate pyrophosphohydrolase, no gene assigned.
- DGMP + H2O => DG + PI in the cytosol. Guanosine kinase, no gene assigned.
- DGTP + H2O => P3I + DG in the cytosol. Deoxyguanosinetriphosphate triphosphohydrolase, no gene assigned.
- PAPS + RThioredoxin => PAP + H2SO3 + OXTHIOREDOXIN in the cytosol. Phosphoadenylyl-sulfate reductase (thioredoxin), no gene assigned.
- 3 NADPH + H2SO3 <=> 3 H2O + 3 NADP + H2S in the cytosol. Sulfite reductase (NADPH), no gene assigned.
- ASER + H2S => CYS + AC in the cytosol. Cysteine synthase, no gene assigned.
- CYS + H2O => H2S + PYR + NH3 in the cytosol. Cystathionine gamma-lyase, no gene assigned.
- OSUCHSER + H2S => HOMOCYC + SUCC in the cytosol. cystathionine gamma-synthase, no gene assigned.
- M5THTGLU + HOMOCYC => THTGLU + MET in the cytosol. 5-methyltetrahydropteroyltriglutamate--homocysteine S-methyltransferase, no gene assigned.
- HOMOCYC + SER => CYSTATHIONINE + H2O in the cytosol. Cystathionine beta-synthase, no gene assigned.
- CYSTATHIONINE + H2O => NH3 + OXOBUTANOATE + CYS in the cytosol. Cystathionine gamma-lyase, no gene assigned.
- PANTOTHENP + CYS + CTP => R4PPTCYC + PPI + CMP in the cytosol. Phosphopantothenate--cysteine ligase, no gene assigned.
- R4PPTCYC => PANTP + CO2 in the cytosol. Phosphopantothenoylcysteine decarboxylase, no gene assigned.
- PANTP + ATP => DPCOA + PPI in the cytosol. Pantetheine-phosphate adenylyltransferase, no gene assigned.
- DPCOA + ATP => COA + ADP in the cytosol. Dephospho-CoA kinase, no gene assigned.
- PYR + UBIQON + H2O => UBIQOL + AC + CO2 in the cytosol. Pyruvate dehydrogenase (cytochrome), no gene assigned.
- HCO3 + PYR + ATP => PI + OXACET + ADP in the cytosol. Pyruvate carboxylase, no gene assigned.
- PYR + GAP => DX5P + CO2 in the cytosol. 1-deoxy-D-xylulose-5-phosphate synthase, no gene assigned.
- 2 PYR => ALAC + CO2 in the cytosol. Acetolactate synthase, no gene assigned.
- GABA + PYR => SUCCALD + ALA in the cytosol. 4-aminobutyrate aminotransferase, no gene assigned.
- DALA <=> ALA in the cytosol. Alanine racemase, no gene assigned.
- ALA + CHEXANOYLCOA <=> CO2 + COA + A8OXO7NONANOATE in the cytosol. 8-amino-7-oxononanoate synthase, no gene assigned.
- SAMET + A8OXO7NONANOATE <=> SA4M2OXBUTANOATE + DIAMINONONANOATE in the cytosol. Adenosylmethionine--8-amino-7-oxononanoate aminotransferase, no gene assigned.
- CO2 + DIAMINONONANOATE + ATP <=> DETHIOBIOTIN + PI + ADP in the cytosol. dethiobiotin synthetase, no gene assigned.
- SUCCALD + NAD + H2O => NADH + SUCC + H H1 in the cytosol. Succinate-semialdehyde dehydrogenase (NAD(P)+), no gene assigned.
- METHENYLTHF + H2O <=> F10THF + H H1 in the cytosol. Methenyltetrahydrofolate cyclohydrolase, no gene assigned.
- F10THF + H2O => F5THF + H H1 in the cytosol. Aminomethyltransferase, no gene assigned.
- METHTHF + NADPH + H H1 => MTHF + NADP in the cytosol. Methylenetetrahydrofolate reductase (NADPH), no gene assigned.
- GLT + MTHF => THF + MGLT in the cytosol. glutamate-3-methyltransferase, no gene assigned.
- EHCOA + THR + 2 TRP + 3 ASP + GLY + SER + MGLT + PHYDROXYASN + LHPG => CDA in the cytosol. tailoring, no gene assigned.
- GLY + THF + NAD => CO2 + METHTHF + NH3 + NADH + H H1 in the cytosol. Aminomethyltransferase, no gene assigned.
- A6PRsylAU + NADPH + H H1 => A6PRtylAU + NADP in the cytosol. 5-amino-6-(5-phosphoribosylamino)uracil reductase, no gene assigned.
- A6PRtylAU + H2O => ARA1H3HPYRDIONE + PI in the cytosol. phosphatase, no gene assigned.
- ARA1H3HPYRDIONE + HBUTP => DRLUMAZINE + 2 H2O + PI in the cytosol. Riboflavin synthase, no gene assigned.
- 2 DRLUMAZINE => ARA1H3HPYRDIONE + RIBOFLAVIN in the cytosol. Riboflavin synthase, no gene assigned.
- RIBOFLAVIN + ATP => FMN + ADP in the cytosol. Riboflavin kinase, no gene assigned.
- FMN + ATP => FAD + PPI in the cytosol. FMN adenylyltransferase, no gene assigned.
- NADPH + DSHIK + H H1 <=> NADP + SHIKIMATE in the cytosol. Shikimate 5-dehydrogenase, no gene assigned.
- SHIKIMATE + ATP => SHIKIMATE5P + ADP in the cytosol. shikimate-kinase, no gene assigned.
- SHIKIMATE5P + PEP <=> EPSHIKP + PI in the cytosol. 3-phosphoshikimate 1-carboxyvinyltransferase, no gene assigned.
- EPSHIKP => PI + CHORISMATE in the cytosol. Chorismate synthase, no gene assigned.
- CHORISMATE => PREPHENATE in the cytosol. Chorismate mutase, no gene assigned.
- PREPHENATE => PHPYR + CO2 + H2O in the cytosol. Prephenate dehydratase, no gene assigned.
- PHPYR => PHAC + CO2 in the cytosol. phenylpyruvate decarboxylase, no gene assigned.
- PHAC + NAD + H2O => PAC + NADH + H H1 in the cytosol. phenylpyruvate decarboxylase, no gene assigned.
- 2 SUPEROXIDE + 2 H H1 => H2O2 + O2 in the cytosol. Superoxide dismutase, no gene assigned.
- T3 + NADH + H H1 <=> GL + NAD in the cytosol. alcohol dehydrogenase, no gene assigned.
- GL + NAD => GLYCERON + NADH + H H1 in the cytosol. alcohol dehydrogenase, no gene assigned.
- GLYCERON + ATP => ADP + DHAP in the cytosol. alcohol dehydrogenase, no gene assigned.
- OPCOA + O2 + NADPH + H H1 => MALCOA + NADP + H2O in the cytosol. unknown enzyme, no gene assigned.
- 5 MALCOA + ACOA => 5 CO2 + 6 COA + qDDT in the cytosol. 3-oxoacyl-(acyl carrier protein) synthase III, no gene assigned.
- qDDT => DDMT + CO2 in the cytosol. polyketide synthase, no gene assigned.
- DDMT => KMT + CO2 in the cytosol. polyketide synthase, no gene assigned.
- KMT + GLY => KUDPYRROLE + CO2 in the cytosol. polyketide synthase, no gene assigned.
- KUDPYRROLE + NADPH => UDPYRROLE + H2O + NADP in the cytosol. oxidoreductase, no gene assigned.
- MBC + UDPYRROLE + ATP => UP + PI + ADP in the cytosol. phosphoenolpyruvate-utilizing enzyme, no gene assigned.
- VANILLATE + 0.5 O2 + NADH + H H1 => DIBENZOATE + NAD + H2O + FOR in the cytosol. vanillate monooxygenase, no gene assigned.
- O2 + DIBENZOATE => C3MUCO in the cytosol. Protocatechuate 3,4-dioxygenase, no gene assigned.
- C3MUCO => C2DOF5ACET in the cytosol. 3-carboxy-cis,cis-muconate cycloisomerase, no gene assigned.
- C2DOF5ACET => CO2 + OAELAC in the cytosol. 4-carboxymuconolactone decarboxylase, no gene assigned.
- OAELAC + H2O => KADIPATE in the cytosol. 3-oxoadipate enol-lactonase, no gene assigned.
- SUCCOA + KADIPATE => SUCC + KADCOA in the cytosol. 3-oxoacid CoA-transferase, no gene assigned.
- KADCOA + COA => ACOA + SUCCOA in the cytosol. acetyl-CoA acetyltransferase, no gene assigned.
- SER + ACOA <=> ASER + COA in the cytosol. Serine O-acetyltransferase, no gene assigned.
- GLUCOSAMINE1P + ACOA => NADGLUCOSA1P + COA in the cytosol. Glucosamine-1-phosphate N-acetyltransferase, no gene assigned.
- NADGLUCOSA1P + UTP => UDPNAG + PPI in the cytosol. UDP-N-acetylglucosamine pyrophosphorylase, no gene assigned.
- UDPNAG + PEP => UDPACCVGLUCOS + PI in the cytosol. UDP-N-acetylglucosamine 1-carboxyvinyltransferase, no gene assigned.
- 0.518 POLYGP + 0.129 LYS + 0.129 UDPNAG + 0.129 ATP => TEICH + 0.129 UDP + 0.129 ADP + 0.129 PI in the cytosol. teichoic acid biosynthesis, no gene assigned.
- 1.897 UDPNAG + 3.794 UDPGAL => 5.691 UDP + CARBOHYDRATE in the cytosol. polysaccharide biosynthesis, no gene assigned.
- COA + ADLIPO <=> DHLAMIDE + ACOA in the cytosol. dihydrolipoyllysine-residue acetyltransferase, no gene assigned.
- ACOA + GLYOX + H2O => MAL + COA in the cytosol. malate synthase, no gene assigned.
- NADP + MAL => NADPH + CO2 + PYR + H H1 in the cytosol. Malate dehydrogenase (oxaloacetate decarboxylating) (NADP+), no gene assigned.
- O2 + NADH + SALICYLATE + H H1 => CO2 + NAD + CATECHOL + H2O in the cytosol. Salicylate 1-monooxygenase, no gene assigned.
- NO2 + 3 NADPH + 3 H H1 => NH3 + 3 NADP + 2 H2O in the cytosol. nitrite/sulphite reductase, no gene assigned.
- DDPAN + NADPH + H H1 => PANTOATE + NADP in the cytosol. 2-dehydropantoate 2-reductase, no gene assigned.
- BALA + PANTOATE + ATP => PANT + PPI + AMP in the cytosol. Pantoate--beta-alanine ligase, no gene assigned.
- PANT + ATP => PANTOTHENP + ADP in the cytosol. Pantothenate kinase, no gene assigned.
- TOLUENE + O2 + NADH + H H1 => NAD + TOLUENECISDHDIOL in the cytosol. Toluene dioxygenase, no gene assigned.
- PRECORRIN3A + O2 + NADH + H H1 => PRECORRIN3B + NAD + H2O in the cytosol. precorrin-3B synthase, no gene assigned.
- PRECORRIN3B + SAMET => PRECORRIN4B + AHOMOCYC in the cytosol. Precorrin-3B C17-methyltransferase, no gene assigned.
- PRECORRIN4B + SAMET => PRECORRIN5 + AHOMOCYC in the cytosol. Precorrin-4 C11-methyltransferase, no gene assigned.
- PRECORRIN5 + SAMET + H2O => PRCN + AHOMOCYC + AC in the cytosol. S-adenosyl-L-methionine:precorrin-5 C1-methyltransferase, no gene assigned.
- PRCN + NADPH + H H1 => PRECORRIN6B + NADP in the cytosol. Precorrin-6X reductase, no gene assigned.
- PRECORRIN6B + 2 SAMET => PRECORRIN8X + 2 AHOMOCYC + CO2 in the cytosol. Precorrin-6Y C5,15-methyltransferase (decarboxylating), no gene assigned.
- PRECORRIN8X => HGBYRINATE in the cytosol. Precorrin-8X methylmutase, no gene assigned.
- HGBYRINATE + 2 GLN + 2 ATP + 2 H2O => HGBYRINATED + 2 GLT + 2 ADP + 2 PI in the cytosol. Hydrogenobyrinic acid a,c-diamide synthase (glutamine-hydrolyzing), no gene assigned.
- THF + GLT + ATP => THFGLU + ADP + PI + H H1 in the cytosol. tetrahydrofolate synthase, no gene assigned.
- FERO + NADP <=> FERI + NADPH + H H1 in the cytosol. putative ferredoxin/ferredoxin-NADP reductase, no gene assigned.
- MPENTANOATE + COA + 2 FERI => 3MBCOA + CO2 + 2 FERO + 2 H H1 in the cytosol. 3-methyl-2-oxobutanoate dehydrogenase (lipoamide), no gene assigned.
- 3MBCOA + MK => MCROTCOA + MKH2 in the cytosol. Butyryl-CoA dehydrogenase, no gene assigned.
- MCROTCOA + H2O => ISOVALCOA in the cytosol. Enoyl-CoA hydratase, no gene assigned.
- HCO3 + MCROTCOA + ATP => PI + T3METGLUCOA + ADP in the cytosol. Methylcrotonyl-CoA carboxylase, no gene assigned.
- T3METGLUCOA + H2O => HMGCOA in the cytosol. putative enoyl-CoA hydratase, no gene assigned.
- HMGCOA => KBUT + ACOA in the cytosol. Hydroxymethylglutaryl-CoA lyase, no gene assigned.
- COA + KBUT + ATP => AACETYLCOA + PPI + AMP in the cytosol. Acetoacetate--CoA ligase, no gene assigned.
- KISOVALERATE + COA + 2 FERI => ISOBUTCOA + CO2 + 2 FERO + H H1 in the cytosol. 3-methyl-2-oxobutanoate dehydrogenase (lipoamide), no gene assigned.
- ISOBUTCOA + MK => MCCOA + MKH2 in the cytosol. Butyryl-CoA dehydrogenase, no gene assigned.
- MCCOA + H2O => HISOBUTCOA in the cytosol. Enoyl-CoA hydratase, no gene assigned.
- HISOBUTCOA + H2O => HISOBUT + COA in the cytosol. 3-hydroxyisobutyryl-CoA hydrolase, no gene assigned.
- NAD + HISOBUT => NADH + MMALONATEALD + H H1 in the cytosol. 3-hydroxyacyl-CoA dehydrogenase, no gene assigned.
- NAD + COA + MMALONATEALD => NADH + CO2 + PROPIONYLCOA + H H1 in the cytosol. Methylmalonate-semialdehyde dehydrogenase (acylating), no gene assigned.
- PROPIONYLCOA + PI <=> PROPIONYLP + COA in the cytosol. phosphate acetyltransferase, no gene assigned.
- PROPIONYLCOA + FAD => ACRCOA + FADH2 in the cytosol. Butyryl-CoA dehydrogenase, no gene assigned.
- ACRCOA + H2O => HPCOA in the cytosol. enoyl-CoA hydratase, no gene assigned.
- HPCOA + NADP => OPCOA + NADPH + H H1 in the cytosol. unknown enzyme, no gene assigned.
- MMALONATEALD + NAD + H2O => MMAL + NADH + H H1 in the cytosol. Aldehyde dehydrogenase (NAD+), no gene assigned.
- MMAL + COA => MMCOA + H2O in the cytosol. Aldehyde dehydrogenase (NAD+), no gene assigned.
- BALA + AKG <=> MSALD + GLT in the cytosol. 4-aminobutyrate aminotransferase, no gene assigned.
- ATP + GLT => trnaGLT C15H21N5O10PR(C5H8O6PR)n + AMP + PPI in the cytosol. glutamate---tRNA ligase, no gene assigned.
- trnaGLT C15H21N5O10PR(C5H8O6PR)n + NADPH => GGSALD + NADP in the cytosol. Glutamate-1-semialdehyde 2,1-aminomutase, no gene assigned.
- GGSALD => A5LEVULINATE in the cytosol. Glutamate-1-semialdehyde 2,1-aminomutase, no gene assigned.
- 2 A5LEVULINATE => PORPHOBILINOGEN + 2 H2O in the cytosol. Porphobilinogen synthase, no gene assigned.
- 4 PORPHOBILINOGEN + H2O => 4 NH3 + HYDROXYMETHYLBILANE in the cytosol. Hydroxymethylbilane synthase, no gene assigned.
- HYDROXYMETHYLBILANE => UROPORPHYRINOGEN3 + H2O in the cytosol. uroporphyrinogen-III synthase, no gene assigned.
- UROPORPHYRINOGEN3 => 4 CO2 + COPROPORPHYRINOGEN3 in the cytosol. Uroporphyrinogen decarboxylase, no gene assigned.
- COPROPORPHYRINOGEN3 + 2 SAMET => PROTOPORPHYRINOGEN + 2 CO2 + 2 MET + 2 CH33ADO in the cytosol. putative oxygen-independent coproporphyrinogen III oxidase, no gene assigned.
- 3 O2 + 2 PROTOPORPHYRINOGEN => 2 PROTOPORPHYRIN9 + 6 H2O in the cytosol. Protoporphyrinogen oxidase, no gene assigned.
- FE + PROTOPORPHYRIN9 => 2 H H1 + PROTOHEME in the cytosol. Ferrochelatase, no gene assigned.
- PROTOHEME + FARPP + H2O => HEMEO + PPI in the cytosol. cytochrome oxidase assembly factor, no gene assigned.
- HEMEO => HEME in the cytosol. cytochrome oxidase assembly factor, no gene assigned.
- UROPORPHYRINOGEN3 + SAMET => AHOMOCYC + PRECORRIN1 in the cytosol. uroporphyrin-III methyltransferase, no gene assigned.
- PRECORRIN1 + SAMET => DSHCLORIN + AHOMOCYC in the cytosol. uroporphyrin-III methyltransferase, no gene assigned.
- DSHCLORIN + NAD => SIROHYDROCHLORIN + NADH + H H1 in the cytosol. uroporphyrin-III methyltransferase, no gene assigned.
- SIROHYDROCHLORIN + FE => SIROHEME + 2 H H1 in the cytosol. Sirohydrochlorin ferrochelatase, no gene assigned.
- DSHCLORIN + SAMET => AHOMOCYC + PRECORRIN3A in the cytosol. Precorrin-2 C20-methyltransferase, no gene assigned.
- HPGLYOXYLATE + GLT => AKG + LHPG in the cytosol. aminotransferase/4-hydroxyphenylglycine aminotransferase, no gene assigned.
- AMINOVAL + AKG => GLUTSEMI + GLT in the cytosol. 5-aminovalerate transaminase, no gene assigned.
- GLUTSEMI + NAD + H2O => GLUT + NADH + H H1 in the cytosol. glutarate-semialdehyde dehydrogenase, no gene assigned.
- GLUT + ATP + COA <=> GLUTCOA + ADP + PI in the cytosol. glutarate:CoA ligase (ADP-forming), no gene assigned.
- GLUTCOA + 2 NAD => CROTCOA + 2 NADH + CO2 in the cytosol. glutaryl-CoA dehydrogenase, no gene assigned.
- CROTCOA + H2O => H3BUTCOA in the cytosol. Enoyl-CoA hydratase, no gene assigned.
- NAD + H3BUTCOA => NADH + AACETYLCOA + H H1 in the cytosol. 3-hydroxybutyryl-CoA dehydrogenase, no gene assigned.
- NADP + H3BUTCOA => NADPH + AACETYLCOA + H H1 in the cytosol. 3-hydroxybutyryl-CoA dehydrogenase, no gene assigned.
- H3BUTCOA => RH3BUTCOA in the cytosol. 3-hydroxybutyryl-CoA epimerase, no gene assigned.
- ICHOR + AKG => SHCHC + PYR + CO2 in the cytosol. 2-succinyl-6-hydroxy-2,4-cyclohexadiene-1-carboxylate synthase, no gene assigned.
- PYR + LIPOAMIDE => ADLIPO + CO2 in the cytosol. pyruvate dehydrogenase (acetyl-transferring), no gene assigned.
- SHCHC => OSB + H2O in the cytosol. o-succinylbenzoate synthase, no gene assigned.
- OSB + ATP + COA => AMP + PPI + OSBCOA in the cytosol. o-succinylbenzoate-CoA ligase, no gene assigned.
- OSBCOA => DHN + COA in the cytosol. naphthoate synthase, no gene assigned.
- MSALD + COA + NAD => ACOA + CO2 + NADH + H H1 in the cytosol. methylmalonic acid semialdehyde dehydrogenase, no gene assigned.
- MSALD + H2O + NAD => MALONATE + NADH + H H1 in the cytosol. malonate-semialdehyde dehydrogenase, no gene assigned.
- HGBYRINATED + COBALT COBALT1 + ATP + H2O => CAACDIM2 + ADP + PI + H H1 in the cytosol. Cobaltochelatase, no gene assigned.
- CAACDIM2 + NADH => CAACDIM1 + NAD in the cytosol. cob(II)yrinic acid a,c-diamide reductase, no gene assigned.
- CAACDIM1 + ATP <=> ACACDIM + PI + PPI in the cytosol. cob(I)yrinic acid a,c-diamide adenosyltransferase, no gene assigned.
- ACACDIM + 4 GLN + 4 ATP + 4 H2O => ACOBYRATE + 4 GLT + 4 ADP + 4 PI in the cytosol. Adenosylcobyric acid synthase (glutamine-hydrolyzing), no gene assigned.